One subsystem of Smallbone2013 - E.coli metabolic model with modular rate law (BioModels BIOMD0000000470), a genome-scale metabolic model of Escherichia coli: 23 reactions.

Boundary reactions, extracellular, both ways: Ammonium; Calcium; Chloride; Co2+; Cu2+; D-Glucose; Fe2+; Fe3+; magnesium; Mn2+; Molybdate; nickel; O2; Phosphate; potassium; Sulfate; Zinc.
Boundary reactions, cell, leaves the system: CO2; Methanol; (2R,4S)-2-methyl-2,3,3,4-tetrahydroxytetrahydrofuran; 5'-deoxyribose; p-Cresol; S-Adenosyl-4-methylthio-2-oxobutanoate.

Subsystem: Transport reactions